# ArsR2 regulon

Organism: Desulfomicrobium baculatum DSM 4028
Source: RegPrecise 3
Regulator type: Transcription factor
Regulation mode: repressor
Size: 1 genes in 1 operons
Method: comparative genomics reconstruction; positions are relative to the first gene's start codon

Regulated operons:
Operon arsR2
  Site: GTTTTGACATCTTGACATAT at -46 (score 5.6)
  arsR2 (Dbac_2827): transcriptional regulator, ArsR family

Biological process: Arsenic resistance
Regulator family: ArsR
Regulator locus tag: Dbac_2827
Regulog: ArsR2 - Desulfovibrionales
